Relations of Homo sapiens TMTC4 in Comparative Toxicogenomics Database, through Pathway Commons
Pathway Commons computed the links between genes from records about chemicals. Many just mean that two genes share a chemical or a treatment in the cited papers.

TMTC4 has its expression controlled by INS [PMID 28628672]; NOG [PMID 27188386].
TMTC4 is affected by 2-methylcholine [PMID 21179406]; 3-isobutyl-1-methyl-7H-xanthine [PMID 28628672]; Aflatoxin B2 alpha [PMID 30157460]; Copper [PMID 20971185]; Delta(9)-tetrahydrocannabinol [PMID 16597638]; N(alpha)-methyl-L-tryptophan [PMID 31054353]; Resveratrol [PMID 23557933]; acrylamide [PMID 28959563, 32763439]; aflatoxin B1 [PMID 27153756]; all-trans-retinoic acid [PMID 23724009, 33167477]; aristolochic acid A [PMID 33212167]; atrazine [PMID 22378314]; benzo[a]pyrene [PMID 19770486, 20064835, 27901495]; bisphenol A [PMID 31601247]; bisphenol F [PMID 28628672]; butanal [PMID 26079696]; cisplatin [PMID 27392435]; cobalt dichloride [PMID 19320972]; copper(II) sulfate [PMID 19549813]; cyclosporin A [PMID 20106945, 25562108]; dexamethasone [PMID 28628672]; dorsomorphin [PMID 27188386]; entinostat [PMID 26272509, 27188386]; ethyl methanesulfonate [PMID 23649840]; formaldehyde [PMID 23649840].
TMTC4 is affected by fulvestrant [PMID 31601247]; indometacin [PMID 28628672]; lead(0) [PMID 31636367]; menadione [PMID 20044591]; mercury dibromide [PMID 26272509, 27188386]; methyl methanesulfonate [PMID 23649840]; methylarsonous acid [PMID 23487506]; methylmercury chloride [PMID 28001369]; p-chloromercuribenzoic acid [PMID 26272509, 27188386]; paracetamol [PMID 21420995, 29067470]; phenylmercury acetate [PMID 26272509, 27188386]; trichostatin A [PMID 24935251, 26272509, 27188386]; urethane [PMID 28818685]; valproic acid [PMID 23179753, 25979313, 26272509, 27188386, 28001369, 29154799].